Ortholog: alpha-1,3-mannosyl-glycoprotein beta-1,2-N-acetylglucosaminyltransferase
KEGG ortholog K00726
Symbol: MGAT1
EC: 2.4.1.101

## Reactions catalysed
UDP-N-acetyl-D-glucosamine + G00012 <=> UDP + G00013 (R05983)

## Pathways
N-Glycan biosynthesis (map00510)
Various types of N-glycan biosynthesis (map00513)
Metabolic pathways (map01100)

## Functional classification
KEGG Orthology (KO) > Brite Hierarchies > Protein families: metabolism > Glycosyltransferases
Enzymes > 2. Transferases > 2.4  Glycosyltransferases > 2.4.1  Hexosyltransferases > 2.4.1.101  alpha-1,3-mannosyl-glycoprotein 2-beta-N-acetylglucosaminyltransferase
Glycosyltransferases > Glycan extension > N-Glycan
Glycosyltransferase reactions [br08203.html] > N-Acetylglucosaminyltransferase reactions

## Genes in model organisms
Homo sapiens (human): MGAT1
Mus musculus (house mouse): Mgat1
Drosophila melanogaster (fruit fly): Mgat1
Caenorhabditis elegans (nematode): gly-13, gly-12, gly-14
Arabidopsis thaliana (thale cress): CGL1
Rattus norvegicus (rat): Mgat1
Danio rerio (zebrafish): mgat1a, mgat1b
Oryza sativa japonica (Japanese rice): 4331263

## Cross-references
GO: 0003827
CAZy: GT13

## References
Hull E et al. Organization and localization to chromosome 5 of the human UDP-N-acetylglucosamine:alpha-3-D-mannoside beta-1,2-N-acetylglucosaminyltransferase I gene. Biochem Biophys Res Commun 176:608-15 (1991) PMID:1827260
Gomez L and Chrispeels MJ. Complementation of an Arabidopsis thaliana mutant that lacks complex asparagine-linked glycans with the human cDNA encoding N-acetylglucosaminyltransferase I. Proc Natl Acad Sci U S A 91:1829-33 (1994) PMID:8127889
